One subsystem of OptFlux repository model iBif452, a genome-scale metabolic model of an organism that the file does not name: 1 reaction and 1 gene.

1. Phosphonate transport via diffusion (extracellular to periplasm)
   Phosphonate_H3O3P [boundary] <-> Phosphonate_H3O3P [extraorganism]
   Genes: BIFADO_02465

Subsystem: Phosphonate